MIR9-2 (microRNA 9-2)
Signalling relations curated in SPIKE. Organism: Homo sapiens.

- Member of: mir-9 (family)
- Upstream: REST inhibits (-) MIR9-2 by transcription regulation [Laneve 2010, PMID 20624818]
- Upstream: CREB1 activates (+) MIR9-2 by transcription regulation [Laneve 2010, PMID 20624818]